One subsystem of OptFlux repository model iCyj826, a genome-scale metabolic model of an organism that the file does not name: 8 reactions and 2 genes.
The model file names no subsystems; reactions are grouped by the subsystem or pathway that their identifiers have in BiGG, VMH, KEGG or MetaCyc, so a group may be only a fragment of its pathway.

1. Hexanoyl-CoA:acetyl-CoA C-acyltransferase, EC 2.3.1.16
   Acetyl-CoA + Hexanoyl-CoA <-> CoA + 3-Oxooctanoyl-CoA  (cytosol)
   Genes: Cyan7822_1326

2. Decanoyl-CoA:acetyl-CoA C-acyltransferase, EC 2.3.1.16
   Acetyl-CoA + Decanoyl-CoA <-> CoA + 3-Oxododecanoyl-CoA  (cytosol)
   Genes: Cyan7822_1326

3. myristoyl-CoA:acetylCoA C-myristoyltransferase, EC 2.3.1.16
   Acetyl-CoA + Myristoyl-CoA <-> CoA + 3-Oxopalmitoyl-CoA  (cytosol)
   Genes: Cyan7822_1326

4. Octanoyl-CoA:acetyl-CoA C-acyltransferase, EC 2.3.1.16
   Acetyl-CoA + Octanoyl-CoA <-> CoA + 3-Oxodecanoyl-CoA  (cytosol)
   Genes: Cyan7822_1326

5. Acetyl-CoA:acetyl-CoA C-acetyltransferase, EC 2.3.1.16
   Acetyl-CoA + Butyryl-CoA <-> CoA + 3-Oxohexanoyl-CoA  (cytosol)
   Genes: Cyan7822_1326

6. Acyl-CoA:acetyl-CoA C-acyltransferase, EC 2.3.1.16
   Acetyl-CoA + Acyl-CoA <-> CoA + 3-Oxoacyl-CoA  (cytosol)
   Genes: Cyan7822_1326

7. (3R)-3-Hydroxyacyl-CoA:NADP+ oxidoreductase, EC 1.1.1.36
   NADP + (R)-3-Hydroxyacyl-CoA <-> H+ + NADPH + 3-Oxoacyl-CoA  (cytosol)
   Genes: Cyan7822_1327

8. Lauroyl-CoA:acetyl-CoA C-acyltransferase, EC 2.3.1.16
   Acetyl-CoA + Lauroyl-CoA <-> CoA + 3-Oxotetradecanoyl-CoA  (cytosol)
   Genes: Cyan7822_1326

Genes: Cyan7822_1326, Cyan7822_1327

Subsystem: Fatty acid elongation